acaca (ZFIN:ZDB-GENE-060526-74)
GO-CAM causal activity model. Organism: Danio rerio.

Annotated activities:
- acaca acts causally upstream of or within response to (R)-carnitine [expression pattern: PMID 28102299]